MNXR99696: Lacto-N-fucopentaosyl III ceramide exchange

Reaction: Lacto-N-fucopentaosyl III ceramide (MNXM8833) [side 1] = Lacto-N-fucopentaosyl III ceramide (MNXM8833) [side 2]
Mass and charge balanced. Transport between compartments.
Compounds:
- Lacto-N-fucopentaosyl III ceramide (MNXM8833; biggM:fucgal14acglcgalgluside_hs)

The same reaction in each source database:
- BiGG EX_fucgal14acglcgalgluside_hs_e (Lacto-N-fucopentaosyl III ceramide exchange): Lacto-N-fucopentaosyl III ceramide [model boundary] = Lacto-N-fucopentaosyl III ceramide [extracellular]
- BiGG FUCGAL14ACGLCGALGLUSIDEte (Blood group intracellular transport): Lacto-N-fucopentaosyl III ceramide [cytosol] = Lacto-N-fucopentaosyl III ceramide [extracellular]
- BiGG FUCGAL14ACGLCGALGLUSIDEtg (Blood group intracellular transport): Lacto-N-fucopentaosyl III ceramide [cytosol] = Lacto-N-fucopentaosyl III ceramide [Golgi]
